Kinase: PLK4 (polo like kinase 4)
Organism: Homo sapiens
Source: PhosphoSitePlus kinase-substrate dataset
Notation: residue and position, then seven residues on each side, with modifiable residues in lower case

Substrates (11):
- ACTR2 (actin related protein 2): T238 QKLALEttVLVESYT in Actin (in vivo and in vitro); T237 EQKLALEttVLVESY in Actin (in vivo and in vitro)
- CCP110 (centriolar coiled-coil protein 110): S98 VRKAPNAsDFDQWEM in CaM_bind (in vivo and in vitro)
- CEP131 (centrosomal protein 131): S78 NNLRRsNsttQVSQP (in vivo and in vitro); T205 PLkSSNQtAPsLNNI (in vitro); S21 sPAGVDLsLTGLPPP (in vivo and in vitro)
- CPAP (centrosome assembly and centriole elongation protein): S595 IsFSSNSsFVLKILE (in vivo and in vitro)
- FBXW5 (F-box and WD repeat domain containing 5): S151 SQFNKDDsLLLASGV (in vivo and in vitro)
- NEDD1 (NEDD1 gamma-tubulin ring complex targeting factor): S338 AsGGVQNsGIVREAP (in vivo and in vitro); S404 sFDDtGKssLGDMFs (in vivo and in vitro); S325 PTTVNKRsVNVNAAs (in vivo and in vitro); T23 IWDASSMtLVDKFNP in WD40 (in vivo and in vitro); T303 CIAFQYStVLTKSSL (in vivo and in vitro); S568 AGVAssLsEkIADsI (in vivo and in vitro)
- NEK7 (NIMA related kinase 7): S204 VGtPyyMsPERIHEN in Pkinase (in vivo)
- PCM1 (pericentriolar material 1): S372 RRQAEsLsLtREVsQ (in vivo)
- PLK4 (polo like kinase 4): T170 MPHEkHYtLCGtPNy in Pkinase (in vitro); S305 sstsIsGsLFDKRRL (in vivo and in vitro); S22 GNLLGKGsFAGVYRA in Pkinase (in vitro); Y177 tLCGtPNyISPEIAT in Pkinase (in vitro)
- PPP1R16B (protein phosphatase 1 regulatory subunit 16B): S69 KKVSFEAsVALLEAS (in vivo)
- STIL (STIL centriolar assembly protein): S428 QPSVPELsLVLDGNF in STIL_N (in vivo and in vitro); S1116 LIsPNNMsFAtkKYM (in vivo and in vitro)
